Automatic matches of the figure's words to Mus musculus gene names (unchecked): Ie, fa, Yap1

Caption: Mechanical forces can be intercepted by a variety of mechanosensors and mechanotransducers (green). Piezo channels and two-pore domain potassium (K2P) channels (such as TREK-1) are ion channels that are activated by mechanical force. When activated, Piezo channels allow for calcium ions (Ca2+ to flow into cells, while activated K2P channels transport potassium ions (K+) out of cells (top left). The cell adhesion molecules, integrins and cadherins, also function as mechanosensors capable of transmitting mechanical signals into the cell via the actin cytoskeleton, though microtubules have also been implicated in integrin mechanotransduction (top middle). Mechanotransduction initiated by integrin receptors is propagated by focal adhesion (FA) complexes. Furthermore, the ECM component fibronectin acts as a mechanosensor due to its ability to undergo mechanically regulated conformational changes, which in turn trigger integrin signaling (top right). After a mechanical stimulus is intercepted by a mechanosensor, several intracellular mechanosensitive signaling pathways (blue) are activated downstream (mechanotransduction). Integrin receptors and FA molecules participate in the Hippo signaling pathway, which ultimately leads to the activation of the co-transcriptional activator molecules YAP1 and TAZ (YAP1/TAZ complex). When activated, YAP1/TAZ complexes translocate from the cytosol to the nucleus, where they interact with TEAD transcription factors to drive changes in gene expression. NF-κB activation and regulation of transcription also respond to mechanical forces. Further, the MAPKs extracellular signal-regulated kinase (ERK) and c-jun N-terminal kinase (JNK) are both activated by mechanical forces. Upon activation, ERK and JNK are shuttled from the cytosol to the nucleus, where they phosphorylate and activate target transcription factors, which in turn drive changes in gene expression
Paper: The bidirectional interplay between RNA processing and mechanotransduction. Gabrielle B. Bais, et al. Cell Rep. 2025 Sep 23;44(9). PMC12490864, F2
Pathway figure: Players involved in each step of cellular mechanotransduction
